KDR (Homo sapiens): relations recorded in PhosphoSitePlus

KDR controls phosphorylation of PFN1 [PMID 15592455, 16493040, 17016520, 18083107, 18180459, 19534553 and 17 more].
KDR has its phosphorylation controlled by CDK5 [PMID 27438154]; SRC [PMID 10749680, 11103941, 11387210, 12214271, 14532277, 15026417 and 26 more].
KDR has its state changed by SRC [PMID 10749680, 11103941, 11387210, 11600407, 12214271, 12464388 and 31 more].